Olfr713 (MGI:MGI:3030547)
GO-CAM causal activity model. Organism: Mus musculus.

Annotated activities:
- Or10a5 acts causally upstream of or within sensory perception of smell [PMID 14611657]
- Or10a5 acts causally upstream of or within G protein-coupled receptor signaling pathway [PMID 14611657]
- Or10a5 has olfactory receptor activity [PMID 14611657]
Other statements:
- Or10a5 (located in membrane) [PMID 14611657]